MIBiG BGC0003108: pycnidione

Organism: Leptobacillium sp. CF-236968 (NCBI taxon 2011797)
Biosynthetic class: PKS, Type I; terpene, Sesquiterpene
Locus: OQ053324.1, positions 1-34270. Evidence linking the locus to the compound: Homology-based prediction [doi:10.1002/anie.202009914]; In vitro expression [doi:10.1002/anie.202009914]
Annotation: completeness unknown, quality high, entry pending.

Compounds
pycnidione: C33H40O7, 548.2800 Da; class Meroterpenoid; SMILES CC1=C2CC3CC(C4(C(CC5=C(C=C(C(=O)C=C5O4)O)C)CC(C=CCC3(OC2=CC(=O)C(=C1)O)C)(C)C)C)O; bioactivity: antitumor, antiplasmodial, anticancer, cytotoxic; structure evidence: NMR [url:https://doi.org/10.1002/anie.202009914]; Mass spectrometry [url:https://doi.org/10.1002/anie.202009914]

Genes, in cluster order
pycL3 (WHP53394.1; 338 aa, - strand): non-heme iron dioxygenase. predicted role: biosynthetic, additional; domains 2OG-FeII_Oxy
pycL2 (WHP53395.1; 277 aa, - strand): short-chain reductase/dehydrogenase. predicted role: biosynthetic, additional; domain order PKS_KR
pycL1 (WHP53396.1; 468 aa, - strand): FAD-dependent monooxygenase. predicted role: other
pycPKS (WHP53397.1; 2690 aa, + strand): polyketide synthase. predicted role: biosynthetic; domain order SAT - PKS_KS(Iterative-KS) - PKS_AT - PP-binding - cMT - TD
pycR1 (WHP53398.1; 368 aa, - strand): hetero-Diels-alderase
pycR2 (WHP53399.1; 445 aa, - strand): transcription factor
pycR3 (WHP53400.1; 1475 aa, + strand): transporter. predicted role: transport
pycR4 (WHP53401.1; 440 aa, - strand): FAD-dependent monooxygenase. predicted role: other
pycR5 (WHP53402.1; 565 aa, - strand): cytochrome P450 monooxygenase. predicted role: biosynthetic, additional; domains p450
pycR6 (WHP53403.1; 394 aa, + strand): humulene synthase
pycR7 (WHP53404.1; 834 aa, - strand): transcription factor

References: doi:10.1002/anie.202009914, url:https://doi.org/10.1002/anie.202009914, doi:10.1016/j.cbi.2012.03.004, doi:10.1055/s-2005-864181, doi:10.1055/s-2002-35653